MNXR156983: Exchange of 1-Docosapentenoylglycerophosphocholine (Delta 7, 10, 13, 16, 19), Sn1-Lpc (22:5)-W3

Reaction: 1-Docosapentenoylglycerophosphocholine (Delta 7, 10, 13, 16, 19), Sn1-Lpc (22:5)-W3 [side 1] = 1-Docosapentenoylglycerophosphocholine (Delta 7, 10, 13, 16, 19), Sn1-Lpc (22:5)-W3 [side 2]
Mass and charge balanced. Transport between compartments.

The same reaction in each source database:
- BiGG EX_pcholn225_hs_e (Exchange of 1-Docosapentenoylglycerophosphocholine (Delta 7, 10, 13, 16, 19), Sn1-Lpc (22:5)-W3): 1-Docosapentenoylglycerophosphocholine (Delta 7, 10, 13, 16, 19), Sn1-Lpc (22:5)-W3 [model boundary] = 1-Docosapentenoylglycerophosphocholine (Delta 7, 10, 13, 16, 19), Sn1-Lpc (22:5)-W3 [extracellular]
- BiGG PCHOLN225_HSt1e (Transport of 1-Docosapentenoylglycerophosphocholine (Delta 7, 10, 13, 16, 19), Sn1-Lpc (22:5)-W3, Vescicular): 1-Docosapentenoylglycerophosphocholine (Delta 7, 10, 13, 16, 19), Sn1-Lpc (22:5)-W3 [cytosol] = 1-Docosapentenoylglycerophosphocholine (Delta 7, 10, 13, 16, 19), Sn1-Lpc (22:5)-W3 [extracellular]
